Curated chemical-gene interactions, Comparative Toxicogenomics Database (part 4 of 21)
Organism: Homo sapiens

- [manganese chloride results in increased abundance of the compound] which results in increased expression of CDKN2AIPNL mRNA (PMID 39836092)
- [manganese chloride results in increased abundance of the compound] which results in decreased expression of CDKN2C mRNA (PMID 39836092)
- [[sodium arsenite results in increased abundance of Arsenic] co-treated with [manganese chloride results in increased abundance of the compound]] results in decreased expression of CDKN2C mRNA (PMID 39836092)
- [[sodium arsenite results in increased abundance of Arsenic] co-treated with [manganese chloride results in increased abundance of the compound]] results in decreased expression of CDON mRNA (PMID 39836092)
- [manganese chloride results in increased abundance of the compound] which results in increased expression of CEBPB mRNA (PMID 39836092)
- [[sodium arsenite results in increased abundance of Arsenic] co-treated with [manganese chloride results in increased abundance of the compound]] results in increased expression of CEBPB mRNA (PMID 39836092)
- [[sodium arsenite results in increased abundance of Arsenic] co-treated with [manganese chloride results in increased abundance of the compound]] results in decreased expression of CENATAC mRNA (PMID 39836092)
- [manganese chloride results in increased abundance of the compound] which results in decreased expression of CENPF mRNA (PMID 39836092)
- [[sodium arsenite results in increased abundance of Arsenic] co-treated with [manganese chloride results in increased abundance of the compound]] results in decreased expression of CENPF mRNA (PMID 39836092)
- [manganese chloride results in increased abundance of the compound] which results in increased expression of CENPH mRNA (PMID 39836092)
- [manganese chloride results in increased abundance of the compound] which results in increased expression of CENPI mRNA (PMID 39836092)
- [[sodium arsenite results in increased abundance of Arsenic] co-treated with [manganese chloride results in increased abundance of the compound]] results in decreased expression of CENPM mRNA (PMID 39836092)
- [manganese chloride results in increased abundance of the compound] which results in increased expression of CEP120 mRNA (PMID 39836092)
- [[sodium arsenite results in increased abundance of Arsenic] co-treated with [manganese chloride results in increased abundance of the compound]] results in decreased expression of CEP135 mRNA (PMID 39836092)
- [manganese chloride results in increased abundance of the compound] which results in increased expression of CEP152 mRNA (PMID 39836092)
- [manganese chloride results in increased abundance of the compound] which results in decreased expression of CEP170 mRNA (PMID 39836092)
- [[sodium arsenite results in increased abundance of Arsenic] co-treated with [manganese chloride results in increased abundance of the compound]] results in decreased expression of CEP19 mRNA (PMID 39836092)
- [[sodium arsenite results in increased abundance of Arsenic] co-treated with [manganese chloride results in increased abundance of the compound]] results in decreased expression of CEP44 mRNA (PMID 39836092)
- [[sodium arsenite results in increased abundance of Arsenic] co-treated with [manganese chloride results in increased abundance of the compound]] results in decreased expression of CEP63 mRNA (PMID 39836092)
- [[sodium arsenite results in increased abundance of Arsenic] co-treated with [manganese chloride results in increased abundance of the compound]] results in decreased expression of CEP70 mRNA (PMID 39836092)
- [manganese chloride results in increased abundance of the compound] which results in increased expression of CEP72 mRNA (PMID 39836092)
- [[sodium arsenite results in increased abundance of Arsenic] co-treated with [manganese chloride results in increased abundance of the compound]] results in decreased expression of CEP78 mRNA (PMID 39836092)
- [manganese chloride results in increased abundance of the compound] which results in decreased expression of CERK mRNA (PMID 39836092)
- [[sodium arsenite results in increased abundance of Arsenic] co-treated with [manganese chloride results in increased abundance of the compound]] results in increased expression of CERS2 mRNA (PMID 39836092)
- [[sodium arsenite results in increased abundance of Arsenic] co-treated with [manganese chloride results in increased abundance of the compound]] results in increased expression of CERS6 mRNA (PMID 39836092)
- [manganese chloride results in increased abundance of the compound] which results in decreased expression of CERT1 mRNA (PMID 39836092)
- [[sodium arsenite results in increased abundance of Arsenic] co-treated with [manganese chloride results in increased abundance of the compound]] results in decreased expression of CERT1 mRNA (PMID 39836092)
- [manganese chloride results in increased abundance of the compound] which results in decreased expression of CFAP68 mRNA (PMID 39836092)
- [manganese chloride results in increased abundance of the compound] which results in increased expression of CGRRF1 mRNA (PMID 39836092)
- [[sodium arsenite results in increased abundance of Arsenic] co-treated with [manganese chloride results in increased abundance of the compound]] results in increased expression of CHAC1 mRNA (PMID 39836092)
- [[sodium arsenite results in increased abundance of Arsenic] co-treated with [manganese chloride results in increased abundance of the compound]] results in decreased expression of CHAF1A mRNA (PMID 39836092)
- [manganese chloride results in increased abundance of the compound] which results in decreased expression of CHD3 mRNA (PMID 39836092)
- [[sodium arsenite results in increased abundance of Arsenic] co-treated with [manganese chloride results in increased abundance of the compound]] results in decreased expression of CHD3 mRNA (PMID 39836092)
- [manganese chloride results in increased abundance of the compound] which results in decreased expression of CHD7 mRNA (PMID 39836092)
- [[sodium arsenite results in increased abundance of Arsenic] co-treated with [manganese chloride results in increased abundance of the compound]] results in increased expression of CHID1 mRNA (PMID 39836092)
- [[sodium arsenite results in increased abundance of Arsenic] co-treated with [manganese chloride results in increased abundance of the compound]] results in increased expression of CHMP2B mRNA (PMID 39836092)
- [manganese chloride results in increased abundance of the compound] which results in decreased expression of CHMP7 mRNA (PMID 39836092)
- [[sodium arsenite results in increased abundance of Arsenic] co-treated with [manganese chloride results in increased abundance of the compound]] results in increased expression of CHORDC1 mRNA (PMID 39836092)
- [[sodium arsenite results in increased abundance of Arsenic] co-treated with [manganese chloride results in increased abundance of the compound]] results in decreased expression of CHST1 mRNA (PMID 39836092)
- [manganese chloride results in increased abundance of the compound] which results in increased expression of CHST12 mRNA (PMID 39836092)
- [[sodium arsenite results in increased abundance of Arsenic] co-treated with [manganese chloride results in increased abundance of the compound]] results in increased expression of CHST15 mRNA (PMID 39836092)
- [[sodium arsenite results in increased abundance of Arsenic] co-treated with [manganese chloride results in increased abundance of the compound]] results in decreased expression of CHTF8 mRNA (PMID 39836092)
- [manganese chloride results in increased abundance of the compound] which results in increased expression of CHUK mRNA (PMID 39836092)
- [[sodium arsenite results in increased abundance of Arsenic] co-treated with [manganese chloride results in increased abundance of the compound]] results in increased expression of CHUK mRNA (PMID 39836092)
- [manganese chloride results in increased abundance of the compound] which results in increased expression of CIAO2A mRNA (PMID 39836092)
- [[sodium arsenite results in increased abundance of Arsenic] co-treated with [manganese chloride results in increased abundance of the compound]] results in increased expression of CIAO2A mRNA (PMID 39836092)
- [manganese chloride results in increased abundance of the compound] which results in increased expression of CIART mRNA (PMID 39836092)
- [manganese chloride results in increased abundance of the compound] which results in increased expression of CIBAR1 mRNA (PMID 39836092)
- [[sodium arsenite results in increased abundance of Arsenic] co-treated with [manganese chloride results in increased abundance of the compound]] results in increased expression of CIBAR1 mRNA (PMID 39836092)
- [manganese chloride results in increased abundance of the compound] which results in increased expression of CILK1 mRNA (PMID 39836092)
- [[sodium arsenite results in increased abundance of Arsenic] co-treated with [manganese chloride results in increased abundance of the compound]] results in increased expression of CILK1 mRNA (PMID 39836092)
- [[sodium arsenite results in increased abundance of Arsenic] co-treated with [manganese chloride results in increased abundance of the compound]] results in increased expression of CINP mRNA (PMID 39836092)
- [[sodium arsenite results in increased abundance of Arsenic] co-treated with [manganese chloride results in increased abundance of the compound]] results in decreased expression of CIRBP mRNA (PMID 39836092)
- [[sodium arsenite results in increased abundance of Arsenic] co-treated with [manganese chloride results in increased abundance of the compound]] results in increased expression of CISD3 mRNA (PMID 39836092)
- [[sodium arsenite results in increased abundance of Arsenic] co-treated with [manganese chloride results in increased abundance of the compound]] results in decreased expression of CITED2 mRNA (PMID 39836092)
- [manganese chloride results in increased abundance of the compound] which results in increased expression of CKB mRNA (PMID 39836092)
- [manganese chloride results in increased abundance of the compound] which results in increased expression of CKMT1A mRNA (PMID 39836092)
- [[sodium arsenite results in increased abundance of Arsenic] co-treated with [manganese chloride results in increased abundance of the compound]] results in increased expression of CKMT1A mRNA (PMID 39836092)
- [[sodium arsenite results in increased abundance of Arsenic] co-treated with [manganese chloride results in increased abundance of the compound]] results in increased expression of CLCF1 mRNA (PMID 39836092)
- [manganese chloride results in increased abundance of the compound] which results in increased expression of CLCN3 mRNA (PMID 39836092)
- [[sodium arsenite results in increased abundance of Arsenic] co-treated with [manganese chloride results in increased abundance of the compound]] results in decreased expression of CLCN6 mRNA (PMID 39836092)
- [[sodium arsenite results in increased abundance of Arsenic] co-treated with [manganese chloride results in increased abundance of the compound]] results in increased expression of CLDN12 mRNA (PMID 39836092)
- [manganese chloride results in increased abundance of the compound] which results in decreased expression of CLGN mRNA (PMID 39836092)
- [[sodium arsenite results in increased abundance of Arsenic] co-treated with [manganese chloride results in increased abundance of the compound]] results in decreased expression of CLGN mRNA (PMID 39836092)
- [manganese chloride results in increased abundance of the compound] which results in decreased expression of CLIP2 mRNA (PMID 39836092)
- [[sodium arsenite results in increased abundance of Arsenic] co-treated with [manganese chloride results in increased abundance of the compound]] results in decreased expression of CLIP2 mRNA (PMID 39836092)
- [manganese chloride results in increased abundance of the compound] which results in increased expression of CLIP4 mRNA (PMID 39836092)
- [[sodium arsenite results in increased abundance of Arsenic] co-treated with [manganese chloride results in increased abundance of the compound]] results in increased expression of CLIP4 mRNA (PMID 39836092)
- [manganese chloride results in increased abundance of the compound] which results in increased expression of CLMP mRNA (PMID 39836092)
- [[sodium arsenite results in increased abundance of Arsenic] co-treated with [manganese chloride results in increased abundance of the compound]] results in increased expression of CLMP mRNA (PMID 39836092)
- [manganese chloride results in increased abundance of the compound] which results in decreased expression of CLN5 mRNA (PMID 39836092)
- [[sodium arsenite results in increased abundance of Arsenic] co-treated with [manganese chloride results in increased abundance of the compound]] results in decreased expression of CLN5 mRNA (PMID 39836092)
- [[sodium arsenite results in increased abundance of Arsenic] co-treated with [manganese chloride results in increased abundance of the compound]] results in increased expression of CLN8 mRNA (PMID 39836092)
- [[sodium arsenite results in increased abundance of Arsenic] co-treated with [manganese chloride results in increased abundance of the compound]] results in increased expression of CLPP mRNA (PMID 39836092)
- [[sodium arsenite results in increased abundance of Arsenic] co-treated with [manganese chloride results in increased abundance of the compound]] results in increased expression of CLPTM1 mRNA (PMID 39836092)
- [manganese chloride results in increased abundance of the compound] which results in decreased expression of CLSTN1 mRNA (PMID 39836092)
- [[sodium arsenite results in increased abundance of Arsenic] co-treated with [manganese chloride results in increased abundance of the compound]] results in decreased expression of CLSTN1 mRNA (PMID 39836092)
- [manganese chloride results in increased abundance of the compound] which results in decreased expression of CLSTN3 mRNA (PMID 39836092)
- [[sodium arsenite results in increased abundance of Arsenic] co-treated with [manganese chloride results in increased abundance of the compound]] results in decreased expression of CLSTN3 mRNA (PMID 39836092)
- [manganese chloride results in increased abundance of the compound] which results in increased expression of CLTB mRNA (PMID 39836092)
- [[sodium arsenite results in increased abundance of Arsenic] co-treated with [manganese chloride results in increased abundance of the compound]] results in increased expression of CLTB mRNA (PMID 39836092)
- [manganese chloride results in increased abundance of the compound] which results in decreased expression of CMIP mRNA (PMID 39836092)
- [manganese chloride results in increased abundance of the compound] which results in decreased expression of CMTM3 mRNA (PMID 39836092)
- [manganese chloride results in increased abundance of the compound] which results in increased expression of CMTM6 mRNA (PMID 39836092)
- [[sodium arsenite results in increased abundance of Arsenic] co-treated with [manganese chloride results in increased abundance of the compound]] results in increased expression of CMTM6 mRNA (PMID 39836092)
- [[sodium arsenite results in increased abundance of Arsenic] co-treated with [manganese chloride results in increased abundance of the compound]] results in increased expression of CMTM7 mRNA (PMID 39836092)
- [manganese chloride results in increased abundance of the compound] which results in increased expression of CMTR2 mRNA (PMID 39836092)
- [[sodium arsenite results in increased abundance of Arsenic] co-treated with [manganese chloride results in increased abundance of the compound]] results in increased expression of CNEP1R1 mRNA (PMID 39836092)
- [[sodium arsenite results in increased abundance of Arsenic] co-treated with [manganese chloride results in increased abundance of the compound]] results in decreased expression of CNIH2 mRNA (PMID 39836092)
- [[sodium arsenite results in increased abundance of Arsenic] co-treated with [manganese chloride results in increased abundance of the compound]] results in decreased expression of CNKSR2 mRNA (PMID 39836092)
- [[sodium arsenite results in increased abundance of Arsenic] co-treated with [manganese chloride results in increased abundance of the compound]] results in decreased expression of CNKSR3 mRNA (PMID 39836092)
- [manganese chloride results in increased abundance of the compound] which results in increased expression of CNNM4 mRNA (PMID 39836092)
- [[sodium arsenite results in increased abundance of Arsenic] co-treated with [manganese chloride results in increased abundance of the compound]] results in increased expression of CNNM4 mRNA (PMID 39836092)
- [manganese chloride results in increased abundance of the compound] which results in increased expression of CNOT11 mRNA (PMID 39836092)
- [[sodium arsenite results in increased abundance of Arsenic] co-treated with [manganese chloride results in increased abundance of the compound]] results in increased expression of CNOT11 mRNA (PMID 39836092)
- [[sodium arsenite results in increased abundance of Arsenic] co-treated with [manganese chloride results in increased abundance of the compound]] results in decreased expression of CNPY3 mRNA (PMID 39836092)
- [[sodium arsenite results in increased abundance of Arsenic] co-treated with [manganese chloride results in increased abundance of the compound]] results in decreased expression of CNTLN mRNA (PMID 39836092)
- [manganese chloride results in increased abundance of the compound] which results in decreased expression of CNTNAP3 mRNA (PMID 39836092)
- [[sodium arsenite results in increased abundance of Arsenic] co-treated with [manganese chloride results in increased abundance of the compound]] results in decreased expression of CNTNAP3 mRNA (PMID 39836092)
- [manganese chloride results in increased abundance of the compound] which results in decreased expression of CNTNAP3B mRNA (PMID 39836092)
- [[sodium arsenite results in increased abundance of Arsenic] co-treated with [manganese chloride results in increased abundance of the compound]] results in decreased expression of CNTNAP3B mRNA (PMID 39836092)
- [[sodium arsenite results in increased abundance of Arsenic] co-treated with [manganese chloride results in increased abundance of the compound]] results in decreased expression of CNTROB mRNA (PMID 39836092)
- [manganese chloride results in increased abundance of the compound] which results in increased expression of COA6 mRNA (PMID 39836092)
- [[sodium arsenite results in increased abundance of Arsenic] co-treated with [manganese chloride results in increased abundance of the compound]] results in increased expression of COA6 mRNA (PMID 39836092)
- [[sodium arsenite results in increased abundance of Arsenic] co-treated with [manganese chloride results in increased abundance of the compound]] results in increased expression of COA7 mRNA (PMID 39836092)
- [manganese chloride results in increased abundance of the compound] which results in increased expression of COASY mRNA (PMID 39836092)
- [[sodium arsenite results in increased abundance of Arsenic] co-treated with [manganese chloride results in increased abundance of the compound]] results in increased expression of COASY mRNA (PMID 39836092)
- [[sodium arsenite results in increased abundance of Arsenic] co-treated with [manganese chloride results in increased abundance of the compound]] results in decreased expression of COG4 mRNA (PMID 39836092)
- [manganese chloride results in increased abundance of the compound] which results in increased expression of COG5 mRNA (PMID 39836092)
- [manganese chloride results in increased abundance of the compound] which results in decreased expression of COL12A1 mRNA (PMID 39836092)
- [[sodium arsenite results in increased abundance of Arsenic] co-treated with [manganese chloride results in increased abundance of the compound]] results in decreased expression of COL12A1 mRNA (PMID 39836092)
- [manganese chloride results in increased abundance of the compound] which results in decreased expression of COL1A1 mRNA (PMID 39836092)
- [manganese chloride results in increased abundance of the compound] which results in decreased expression of COL1A2 mRNA (PMID 39836092)
- [[sodium arsenite results in increased abundance of Arsenic] co-treated with [manganese chloride results in increased abundance of the compound]] results in increased expression of COL4A1 mRNA (PMID 39836092)
- [manganese chloride results in increased abundance of the compound] which results in decreased expression of COL5A1 mRNA (PMID 39836092)
- [manganese chloride results in increased abundance of the compound] which results in decreased expression of COL6A1 mRNA (PMID 39836092)
- [[sodium arsenite results in increased abundance of Arsenic] co-treated with [manganese chloride results in increased abundance of the compound]] results in decreased expression of COL6A3 mRNA (PMID 39836092)
- [[sodium arsenite results in increased abundance of Arsenic] co-treated with [manganese chloride results in increased abundance of the compound]] results in decreased expression of COLEC12 mRNA (PMID 39836092)
- [[sodium arsenite results in increased abundance of Arsenic] co-treated with [manganese chloride results in increased abundance of the compound]] results in increased expression of COPS2 mRNA (PMID 39836092)
- [[sodium arsenite results in increased abundance of Arsenic] co-treated with [manganese chloride results in increased abundance of the compound]] results in decreased expression of COQ10A mRNA (PMID 39836092)
- [[sodium arsenite results in increased abundance of Arsenic] co-treated with [manganese chloride results in increased abundance of the compound]] results in decreased expression of COQ2 mRNA (PMID 39836092)
- [manganese chloride results in increased abundance of the compound] which results in decreased expression of COQ4 mRNA (PMID 39836092)
- [[sodium arsenite results in increased abundance of Arsenic] co-treated with [manganese chloride results in increased abundance of the compound]] results in decreased expression of COQ7 mRNA (PMID 39836092)
- [[sodium arsenite results in increased abundance of Arsenic] co-treated with [manganese chloride results in increased abundance of the compound]] results in decreased expression of CORO2A mRNA (PMID 39836092)
- [manganese chloride results in increased abundance of the compound] which results in increased expression of COX6B1 mRNA (PMID 39836092)
- [[sodium arsenite results in increased abundance of Arsenic] co-treated with [manganese chloride results in increased abundance of the compound]] results in decreased expression of CPA4 mRNA (PMID 39836092)
- [manganese chloride results in increased abundance of the compound] which results in decreased expression of CPAP mRNA (PMID 39836092)
- [[sodium arsenite results in increased abundance of Arsenic] co-treated with [manganese chloride results in increased abundance of the compound]] results in increased expression of CPNE3 mRNA (PMID 39836092)
- [[sodium arsenite results in increased abundance of Arsenic] co-treated with [manganese chloride results in increased abundance of the compound]] results in decreased expression of CPOX mRNA (PMID 39836092)
- [manganese chloride results in increased abundance of the compound] which results in increased expression of CPPED1 mRNA (PMID 39836092)
- [manganese chloride results in increased abundance of the compound] which results in decreased expression of CPT1B mRNA (PMID 39836092)
- [manganese chloride results in increased abundance of the compound] which results in decreased expression of CPT2 mRNA (PMID 39836092)
- [[sodium arsenite results in increased abundance of Arsenic] co-treated with [manganese chloride results in increased abundance of the compound]] results in decreased expression of CPT2 mRNA (PMID 39836092)
- [manganese chloride results in increased abundance of the compound] which results in increased expression of CPTP mRNA (PMID 39836092)
- [[sodium arsenite results in increased abundance of Arsenic] co-treated with [manganese chloride results in increased abundance of the compound]] results in increased expression of CPTP mRNA (PMID 39836092)
- [[sodium arsenite results in increased abundance of Arsenic] co-treated with [manganese chloride results in increased abundance of the compound]] results in increased expression of CRAMP1 mRNA (PMID 39836092)
- [manganese chloride results in increased abundance of the compound] which results in decreased expression of CREB1 protein (PMID 32659473)
- NTF3 protein inhibits the reaction [[manganese chloride results in increased abundance of the compound] which results in decreased phosphorylation of CREB1 protein] (PMID 31676349)
- [manganese chloride results in increased abundance of the compound] which results in increased expression of CREB3 mRNA (PMID 39836092)
- [manganese chloride results in increased abundance of the compound] which results in increased expression of CREB3L1 mRNA (PMID 39836092)
- [manganese chloride results in increased abundance of the compound] which results in increased expression of CREB5 mRNA (PMID 39836092)
- [[sodium arsenite results in increased abundance of Arsenic] co-treated with [manganese chloride results in increased abundance of the compound]] results in increased expression of CREB5 mRNA (PMID 39836092)
- [[sodium arsenite results in increased abundance of Arsenic] co-treated with [manganese chloride results in increased abundance of the compound]] results in increased expression of CREG1 mRNA (PMID 39836092)
- [manganese chloride results in increased abundance of the compound] which results in increased expression of CREM mRNA (PMID 39836092)
- [[sodium arsenite results in increased abundance of Arsenic] co-treated with [manganese chloride results in increased abundance of the compound]] results in increased expression of CREM mRNA (PMID 39836092)
- [[sodium arsenite results in increased abundance of Arsenic] co-treated with [manganese chloride results in increased abundance of the compound]] results in increased expression of CRIPT mRNA (PMID 39836092)
- [[sodium arsenite results in increased abundance of Arsenic] co-treated with [manganese chloride results in increased abundance of the compound]] results in decreased expression of CRISPLD1 mRNA (PMID 39836092)
- [[sodium arsenite results in increased abundance of Arsenic] co-treated with [manganese chloride results in increased abundance of the compound]] results in decreased expression of CRISPLD2 mRNA (PMID 39836092)
- [[sodium arsenite results in increased abundance of Arsenic] co-treated with [manganese chloride results in increased abundance of the compound]] results in decreased expression of CRLF1 mRNA (PMID 39836092)
- [[sodium arsenite results in increased abundance of Arsenic] co-treated with [manganese chloride results in increased abundance of the compound]] results in increased expression of CROCC mRNA (PMID 39836092)
- [[sodium arsenite results in increased abundance of Arsenic] co-treated with [manganese chloride results in increased abundance of the compound]] results in increased expression of CROT mRNA (PMID 39836092)
- [[sodium arsenite results in increased abundance of Arsenic] co-treated with [manganese chloride results in increased abundance of the compound]] results in increased expression of CRYGN mRNA (PMID 39836092)
- [manganese chloride results in increased abundance of the compound] which results in decreased expression of CSAD mRNA (PMID 39836092)
- [[sodium arsenite results in increased abundance of Arsenic] co-treated with [manganese chloride results in increased abundance of the compound]] results in decreased expression of CSAD mRNA (PMID 39836092)
- [manganese chloride results in increased abundance of the compound] which results in increased expression of CSF1 mRNA (PMID 39836092)
- [[sodium arsenite results in increased abundance of Arsenic] co-treated with [manganese chloride results in increased abundance of the compound]] results in increased expression of CSF1 mRNA (PMID 39836092)
- [manganese chloride results in increased abundance of the compound] which results in decreased expression of CSK mRNA (PMID 39836092)
- [manganese chloride results in increased abundance of the compound] which results in increased expression of CSNK1E mRNA (PMID 39836092)
- [[sodium arsenite results in increased abundance of Arsenic] co-treated with [manganese chloride results in increased abundance of the compound]] results in increased expression of CSNK1E mRNA (PMID 39836092)
- [manganese chloride results in increased abundance of the compound] which results in increased expression of CSNK1G3 mRNA (PMID 39836092)
- [[sodium arsenite results in increased abundance of Arsenic] co-treated with [manganese chloride results in increased abundance of the compound]] results in increased expression of CSNK1G3 mRNA (PMID 39836092)
- [[sodium arsenite results in increased abundance of Arsenic] co-treated with [manganese chloride results in increased abundance of the compound]] results in increased expression of CSRNP2 mRNA (PMID 39836092)
- [manganese chloride results in increased abundance of the compound] which results in decreased expression of CSRP2 mRNA (PMID 39836092)
- [[sodium arsenite results in increased abundance of Arsenic] co-treated with [manganese chloride results in increased abundance of the compound]] results in decreased expression of CSRP2 mRNA (PMID 39836092)
- [[sodium arsenite results in increased abundance of Arsenic] co-treated with [manganese chloride results in increased abundance of the compound]] results in increased expression of CSTF2 mRNA (PMID 39836092)
- [manganese chloride results in increased abundance of the compound] which results in increased expression of CSTF2T mRNA (PMID 39836092)

Compound: Manganese (MeSH D008345)
